Pathway figure: Metabolic reconfiguration at various photoacclimated photosynthetically active radiation (PAR) values
Paper: Cross‐compartment metabolic coupling enables flexible photoprotective mechanisms in the diatom Phaeodactylum tricornutum . Jared T. Broddrick, et al. New Phytol. 2019 May;222(3):1364-1379. PMC6594073, F7

Caption: Metabolic reconfiguration at various photoacclimated photosynthetically active radiation (PAR) values. (a) Overview of metabolic coupling between the mitochondria and chloroplast in Phaeodactylum tricornutum. Dashed lines between the compartments indicate transport of metabolites. The dotted line represents a disputed metabolic pathway (see main text). (b–e) Predicted metabolic pathway usage and reaction flux for cultures acclimated to various PAR intensities. Line thickness corresponds to metabolic reaction flux normalized to 100 units of Rubisco carboxylase flux. Color indicates the PAR value according to the figure legend. 2Pglycolate, 2‐phosophoglycolate; 3PG, 3‐phosphoglycerate; α‐KG, alpha‐ketoglutarate; ALA, alanine; BCAA, branched‐chain amino acid; CBB, Calvin–Bensen–Bassham; Cyto, cytochrome; ETC, electron transport chain; G3P, glyceraldehyde‐3‐phosphate; GSH, glutathione (oxidized); GSSG, glutathione (reduced); Ox, oxidation; Q9, Ubiquinone; PYR, pyruvate; R15BP, ribulose‐1,5‐bisphosphate; Red, reduction; TCA, tricarboxylic acid. Reaction abbreviations are in BiGG format (bigg.ucsd.edu) and correspond to the abbreviations used in the model (Supporting Information Dataset ). A more complete metabolic map and flux data for all model reactions can be found in the Dataset . (In the figure, μE = μmol photons.)
